C1a-C2a:*-*:C2c-C2y; C1b-C2y:O2b+*+*-*+C1y+C1y:C2b-C2x; C2b-C1y:*-C2y:C1b+C2c-C1x+C1c; C2b-C1y:*-C2y:C1b+C2c-C1x+C1y; C2c-C1c:*-*:C1a+C1a+C2b-C1a+C1a+C1y; C2c-C1y:*-*:C1a+C1b+C2b-C1a+C1x+C1y
KEGG reaction class RC02594 (atom-type changes at the reaction centre, the different atoms and the matched atoms)

Substrate-product pairs
- trans,trans-Farnesyl diphosphate / cis-Muurola-4(14),5-diene

Reactions
- trans,trans-Farnesyl diphosphate <=> cis-Muurola-4(14),5-diene + Diphosphate (R09627)
